Kdm1a: innate immunity interactions
Curated in InnateDB. Organism: Mus musculus.

Eed physically associates with Kdm1a (physical association). coimmunoprecipitation, stem cell, embryo, PMID 24457600